MNXR184511: cysteinylglycine-S-conjugate dipeptidase

Reaction: (Z)-1-(glycyl-L-cystein-S-yl)-2-phenylacetohydroximate + H2O = glycine + S-(Phenylacetothiohydroximoyl)-L-cysteine
Mass and charge balanced.
Compounds:
- (Z)-1-(glycyl-L-cystein-S-yl)-2-phenylacetohydroximate (MNXM12635; chebi:136830), C13H17N3O4S, charge 0, SMILES [NH3+][C@@H](CS/C(CC1=CC=CC=C1)=N\O)C(=O)NCC(=O)[O-]
- H2O (WATER; mnx:WATER), H2O, charge 0, SMILES [H]O[H]
- glycine (MNXM29; chebi:57305), C2H5NO2, charge 0, SMILES [NH3+]CC(=O)[O-]
- S-(Phenylacetothiohydroximoyl)-L-cysteine (MNXM5924; chebi:80979), C11H14N2O3S, charge 0, SMILES N[C@@H](CS/C(CC1=CC=CC=C1)=N\O)C(=O)O
EC numbers: 3.4.13.23 (cysteinylglycine-S-conjugate dipeptidase)

The same reaction in each source database:
- MetaCyc RXN-19591: (Z)-1-(L-cysteinyglycin-S-yl)-N-hydroxy-2-phenylethan-1-imine + H2O => (Z)-1-(L-cystein-S-yl)-N-hydroxy-2-phenylethan-1-imine + glycine
- ModelSEED rxn42261: H2O + N-[(S-(Z)-phenylacetohydroximoyl)-L-cysteinyl]glycine = Glycine + S-(Phenylacetothiohydroximoyl)-L-cysteine
